8-hydroxyfuranocoumarin 8-O-methyltransferase
EC 2.1.1.70
Class: Transferases > Transferring one-carbon groups > Methyltransferases
Systematic name: S-adenosyl-L-methionine:8-hydroxyfurocoumarin 8-O-methyltransferase
Also called: furanocoumarin 8-methyltransferase; furanocoumarin 8-O-methyl-transferase; xanthotoxol 8-O-methyltransferase; XMT; 8-hydroxyfuranocoumarin 8-O-methyltransferase; SAM:xanthotoxol O-methyltransferase; S-adenosyl-L-methionine:8-hydroxyfuranocoumarin 8-O-methyltransferase; xanthotoxol methyltransferase; xanthotoxol O-methyltransferase; S-adenosyl-L-methionine:xanthotoxol O-methyltransferase; S-adenosyl-L-methionine-xanthotoxol O-methyltransferase

## Reaction
- (1) S-adenosyl-L-methionine + an 8-hydroxyfurocoumarin = S-adenosyl-L-homocysteine + an 8-methoxyfurocoumarin (general reaction)
- (2) S-adenosyl-L-methionine + xanthotoxol = S-adenosyl-L-homocysteine + xanthotoxin

## Reactions in KEGG
- S-Adenosyl-L-methionine + Xanthotoxol <=> S-Adenosyl-L-homocysteine + Xanthotoxin (R02982)

## Substrates
- S-adenosyl-L-methionine; 8-hydroxyfurocoumarin; xanthotoxol

## Products
- S-adenosyl-L-homocysteine; 8-methoxyfurocoumarin; xanthotoxin

## Pathways
- Biosynthesis of various plant secondary metabolites (map00999)
- Biosynthesis of secondary metabolites (map01110)

## Comment
- Converts xanthotoxol into xanthotoxin, which has therapeutic potential in the treatment of psoriasis as it has photosensitizing and antiproliferative activities [4]. Methylates the 8-hydroxy group of some hydroxy- and methylcoumarins, but has little activity on non-coumarin phenols (see also EC 2.1.1.69, 5-hydroxyfuranocoumarin 5-O-methyltransferase).

## History
- EC 2.1.1.70 created 1984, modified 2006 (EC 2.1.1.93 created 2006, incorporated 2008)

## References
- Thompson HJ et al. O-methyltransferases of furanocoumarin biosynthesis. Arch Biochem Biophys 188:272-81 (1978) PMID:28084
- Hauffe KD et al. Elicitor-stimulated furanocoumarin biosynthesis in cultured parsley cells - S-adenosyl-L-methionine-bergaptol and S-adenosyl-L-methionine-xanthotoxol O-methyltransferases. Z Naturforsch C: Biosci 41:228-239 (1986)
- Sharma SK et al. Separation of the S-adenosylmethionine: 5- and 8-hydroxyfuranocoumarin O-methyltransferases of Ruta graveolens L. by general ligand affinity chromatography. Z Naturforsch [C] 34C:387-91 (1979) PMID:156999
- Hehmann M et al. Furanocoumarin biosynthesis in Ammi majus L. Cloning of bergaptol O-methyltransferase. Eur J Biochem 271:932-40 (2004) PMID:15009205
